Organism: Homo sapiens
Category: Metabolic

## Description
Metabolites of Template6MB3 are predicted with biotransformer.

## Proteins
Cytochrome P450 3A4 (CYP3A4, P08684)

## Compounds and other labels in the diagram
Liver; Midodrine; Pentazocine; Sildenafil

## References
PMID 35536252

Pathway: Template6MB3 Predicted Metabolism Pathway (PW176541)